butyl phosphorotrithioate
Homo sapiens, Comparative Toxicogenomics Database, MeSH C006863

Butyl phosphorotrithioate metabolite results in decreased activity of protein:
- ACHE (PMID 30625376)

Butyl phosphorotrithioate results in decreased activity of protein:
- ACHE (PMID 33844597)

Butyl phosphorotrithioate metabolite affects the activity of protein:
- TP53 (PMID 35435491)
